Organism: Shigella boydii serotype 4 (strain Sb227)

Member: N-acetylmuramic acid 6-phosphate etherase, gene murQ (SBO_2453), UniProt Q31Y51, EC 4.2.1.126
  N-acetyl-D-muramate 6-phosphate + H2O = N-acetyl-D-glucosamine 6-phosphate + (R)-lactate [RHEA:26410]
  Evidence for the pathway: by sequence model
Regulator: HTH-type transcriptional regulator MurR, gene murR (SBO_2452), UniProt Q31Y52
  Function: Represses the expression of the murPQ operon involved in the uptake and degradation of N-acetylmuramic acid (MurNAc). Binds to two adjacent inverted repeats within the operator region. MurNAc 6-phosphate, the substrate of MurQ, is the specific inducer that weakens binding of MurR to the operator.

Pathway: N-acetylmuramate degradation (amino-sugar metabolism) in Shigella boydii serotype 4 (strain Sb227).
